Equation: pseudouridine(914) in M. jannaschii 16S rRNA + S-adenosyl-L-methionine = N(1)-methylpseudouridine(914) in M. jannaschii 16S rRNA + S-adenosyl-L-homocysteine + H(+)
Left side:
- pseudouridine(914) in M. jannaschii 16S rRNA: GENERIC:11640; reactive part psi-uridine residue (CHEBI:65314)
- S-adenosyl-L-methionine [S-adenosyl-L-methionine zwitterion]: CHEBI:59789; formula C15H23N6O5S, charge 1; SMILES C[S+](CC[C@H]([NH3+])C(=O)[O-])C[C@H]1O[C@@H](n2cnc3c(N)ncnc32)[C@H](O)[C@@H]1O
Right side:
- N(1)-methylpseudouridine(914) in M. jannaschii 16S rRNA: GENERIC:11641; reactive part N(1)-methylpseudouridine 5'-phosphate residue (CHEBI:74890)
- S-adenosyl-L-homocysteine [S-adenosyl-L-homocysteine zwitterion]: CHEBI:57856; formula C14H20N6O5S, charge 0; SMILES Nc1ncnc2c1ncn2[C@@H]1O[C@H](CSCC[C@H]([NH3+])C(=O)[O-])[C@@H](O)[C@H]1O
- H(+) [hydron]: CHEBI:15378; formula H, charge 1; SMILES [H+]
Reaction SMILES (left to right): *O[C@H]1[C@@H](O)[C@H](C2=CNC(=O)NC2=O)O[C@@H]1COP(*)(=O)[O-].C[S+](CC[C@H]([NH3+])C(=O)[O-])C[C@H]1O[C@@H](N2C=NC3=C2N=CN=C3N)[C@H](O)[C@@H]1O>>*O[C@H]1[C@@H](O)[C@H](C2=CN(C)C(=O)NC2=O)O[C@@H]1COP(*)(=O)[O-].NC1=NC=NC2=C1N=CN2[C@@H]1O[C@H](CSCC[C@H]([NH3+])C(=O)[O-])[C@@H](O)[C@H]1O.[H+]
Status: approved, chemically balanced.
Specific form of: a pseudouridine in rRNA + S-adenosyl-L-methionine = an N(1)-methylpseudouridine in rRNA + S-adenosyl-L-homocysteine + H(+) (RHEA:46696)

Enzymes curated in Swiss-Prot (1 proteins, 1 organisms):
- Methanocaldococcus jannaschii (strain ATCC 43067 / DSM 2661 / JAL-1 / JCM 10045 / NBRC 100440) (Methanococcus jannaschii): nep1 (Q57977; experimental; PMID:20047967)

Literature: PMID:20047967

Enzyme classification: EC 2.1.1.260, rRNA small subunit pseudouridine methyltransferase Nep1
Cross-references: MetaCyc RXN-13327
Rhea entry RHEA:46716.
